Masoprocol
Opsanus tau, Comparative Toxicogenomics Database, MeSH D009637

Effects on cell and tissue processes:
- Masoprocol inhibits the reaction [[Calcimycin co-treated with Tetradecanoylphorbol Acetate] results in increased reactive oxygen species biosynthetic process], in Macrophages (PMID 1723051)
- Masoprocol inhibits the reaction [Calcimycin results in increased reactive oxygen species biosynthetic process], in Macrophages (PMID 1723051)
- Masoprocol inhibits the reaction [Tetradecanoylphorbol Acetate results in increased reactive oxygen species biosynthetic process], in Macrophages (PMID 1723051)
- Masoprocol inhibits the reaction [tributyltin results in increased reactive oxygen species biosynthetic process], in Macrophages (PMID 1723051)
